Organism: Homo sapiens
Source: DisGeNet, disease

Members (3):
CTNNA1, OTX2, PRPH2

Category: Butterfly-shaped pigmentary macular dystrophy